Organism: Homo sapiens
Source: CollecTRI2
Regulator class: candidate transcription cofactor
Content: signed links from curated resources and from text mining of abstracts (ExTRI2); counts in brackets are statements of an increase or a decrease

Activated targets (60):
- AASS (aminoadipate-semialdehyde synthase): ExTRI2; PMID 18052985
- ACHE (acetylcholinesterase (Yt blood group)): ExTRI2 (2 up, 0 down); PMID 31660045
- AKT1 (AKT serine/threonine kinase 1): ExTRI2 (5 up, 1 down); PMID 22736919, 23613836, 27188727, 19473982, 24802394, 11280739, 11356694, 18071906 and 2 more
- ARHGDIB (Rho GDP dissociation inhibitor beta): ExTRI2 (3 up, 0 down); PMID 29250796, 31240993
- BAX (BCL2 associated X, apoptosis regulator): ExTRI2 (4 up, 0 down); PMID 22052903, 30485521, 26889092
- BCL10 (BCL10 immune signaling adaptor): ExTRI2; PMID 24552816
- BDNF (brain derived neurotrophic factor): ExTRI2 (3 up, 0 down); PMID 19735291
- BECN1 (beclin 1): ExTRI2; PMID 25669656
- BIRC3 (baculoviral IAP repeat containing 3): ExTRI2 (4 up, 0 down); PMID 24552816
- BIRC5 (baculoviral IAP repeat containing 5): ExTRI2; PMID 19531477
- CAT (catalase): ExTRI2 (2 up, 0 down); PMID 19713328
- CCNB1 (cyclin B1): ExTRI2; PMID 29984917
- CCND1 (cyclin D1): ExTRI2 (2 up, 0 down); PMID 23720779, 22429965, 26231038
- CDK1 (cyclin dependent kinase 1): ExTRI2; PMID 29984917
- CDKN1A (cyclin dependent kinase inhibitor 1A): ExTRI2 (2 up, 0 down); PMID 11179195, 19897582
- CDKN1B (cyclin dependent kinase inhibitor 1B): ExTRI2; PMID 11179195
- CFLAR (CASP8 and FADD like apoptosis regulator): ExTRI2; PMID 25138283
- COL11A2 (collagen type XI alpha 2 chain): ExTRI2; PMID 31127027
- CXCL8 (C-X-C motif chemokine ligand 8): ExTRI2; PMID 35437868
- DCTN6 (dynactin subunit 6): ExTRI2; PMID 11179195
- DDIT3 (DNA damage inducible transcript 3): ExTRI2; PMID 24623724
- EGFR (epidermal growth factor receptor): ExTRI2; PMID 28057023
- FN1 (fibronectin 1): ExTRI2; PMID 20129247
- FOXP3 (forkhead box P3): ExTRI2; PMID 29386580
- FSCN1 (fascin actin-bundling protein 1): ExTRI2; PMID 28186968
- GDI2 (GDP dissociation inhibitor 2): ExTRI2; PMID 29250796
- H2AX (H2A.X variant histone): ExTRI2; PMID 31855962
- HMOX1 (heme oxygenase 1): ExTRI2; PMID 18692482
- HTRA2 (HtrA serine peptidase 2): ExTRI2; PMID 15863139, 23921894
- IL6 (interleukin 6): ExTRI2 (2 up, 0 down); PMID 17332680, 19735291
- LDHA (lactate dehydrogenase A): ExTRI2; PMID 29883690
- MAP3K7 (mitogen-activated protein kinase kinase kinase 7): ExTRI2 (2 up, 0 down); PMID 19223549, 17560374
- MAPK1 (mitogen-activated protein kinase 1): ExTRI2; PMID 20472758
- MAPK10 (mitogen-activated protein kinase 10): ExTRI2; PMID 12048196
- MAPK14 (mitogen-activated protein kinase 14): ExTRI2; PMID 16107717
- MAPK9 (mitogen-activated protein kinase 9): ExTRI2; PMID 12048196
- MDM2 (MDM2 proto-oncogene): ExTRI2; PMID 24968304
- MMP2 (matrix metallopeptidase 2): ExTRI2 (2 up, 0 down); PMID 31811115
- MTOR (mechanistic target of rapamycin kinase): ExTRI2; PMID 37154878
- MYC (MYC proto-oncogene, bHLH transcription factor): ExTRI2 (2 up, 0 down); PMID 30819803, 15672685
- NQO1 (NAD(P)H quinone dehydrogenase 1): ExTRI2; PMID 18692482
- NTRK2 (neurotrophic receptor tyrosine kinase 2): ExTRI2; PMID 19735291
- NUCLEOLIN (nucleolin multifunctional protein): ExTRI2; PMID 29250796
- PCNA (proliferating cell nuclear antigen): ExTRI2; PMID 19737940
- POTEF (POTE ankyrin domain family member F): ExTRI2; PMID 22532870
- PTGS2 (prostaglandin-endoperoxide synthase 2): ExTRI2 (2 up, 0 down); PMID 31127027, 19531477
- PTK2 (protein tyrosine kinase 2): ExTRI2; PMID 20129247
- RAD51AP1 (RAD51 associated protein 1): ExTRI2; PMID 37962862
- RHOA (ras homolog family member A): ExTRI2; PMID 24371121
- SERPINE1 (serpin family E member 1): ExTRI2; PMID 19531477
- SLC16A1 (solute carrier family 16 member 1): ExTRI2; PMID 29883690
- SOCS1 (suppressor of cytokine signaling 1): ExTRI2; PMID 29386580
- SOD1 (superoxide dismutase 1): ExTRI2; PMID 20154138
- SOD2 (superoxide dismutase 2): ExTRI2; PMID 17936246
- SPTAN1 (spectrin alpha, non-erythrocytic 1): ExTRI2; PMID 15036563
- TLE3 (TLE family member 3, transcriptional corepressor): ExTRI2; PMID 33903093
- TNF (tumor necrosis factor): ExTRI2; PMID 18089776, 27308382
- TP53 (tumor protein p53): ExTRI2 (3 up, 1 down); PMID 37154878, 23749209, 27847434, 32035180
- TXN2 (thioredoxin 2): ExTRI2 (2 up, 0 down); PMID 18052985, 18692482
- VEGFA (vascular endothelial growth factor A): ExTRI2; PMID 23928877

Repressed targets (45):
- CHEK1 (checkpoint kinase 1): ExTRI2 (1 up, 1 down); PMID 25535897
- CASP3 (caspase 3): ExTRI2 (5 up, 44 down); PMID 17532319, 18539906, 12624662, 15672685, 19153467, 31127027, 15242757, 11257232 and 42 more
- SRC (SRC proto-oncogene, non-receptor tyrosine kinase): ExTRI2 (1 up, 1 down); PMID 31811115, 20129247
- PARP1 (poly(ADP-ribose) polymerase 1): ExTRI2; PMID 31059038
- PTEN (phosphatase and tensin homolog): ExTRI2 (1 up, 4 down); PMID 18351648, 20712893, 22427670
- ENO1 (enolase 1): ExTRI2; PMID 32537125
- MAPK8 (mitogen-activated protein kinase 8): ExTRI2 (4 up, 3 down); PMID 12048196, 24802394, 16157589, 11713531, 18032780
- PRKAA2 (protein kinase AMP-activated catalytic subunit alpha 2): ExTRI2 (1 up, 1 down); PMID 26845572
- COMMD1 (copper metabolism domain containing 1): ExTRI2 (1 up, 1 down); PMID 14685266, 18795889, 37027943, 17382285
- HSPA4 (heat shock protein family A (Hsp70) member 4): ExTRI2; PMID 23669290
- MKI67 (marker of proliferation Ki-67): ExTRI2; PMID 27498621
- ATP7B (ATPase copper transporting beta): ExTRI2; PMID 37027943
- HLA-DRB4 (major histocompatibility complex, class II, DR beta 4): ExTRI2; PMID 25293521
- CASP6 (caspase 6): ExTRI2; PMID 19897582
- MAGT1 (magnesium transporter 1): ExTRI2; PMID 11406588
- MAPK3 (mitogen-activated protein kinase 3): ExTRI2; PMID 29556337
- CASP7 (caspase 7): ExTRI2 (0 up, 5 down); PMID 17724022, 9230442, 17916749, 12538646, 23979156, 11257230
- MCL1 (MCL1 apoptosis regulator, BCL2 family member): ExTRI2 (1 up, 1 down); PMID 26314849, 21566000
- ABCB1 (ATP binding cassette subfamily B member 1): ExTRI2; PMID 18213456
- BIRC2 (baculoviral IAP repeat containing 2): ExTRI2 (1 up, 1 down); PMID 11313486, 31059038
- TNFRSF10B (TNF receptor superfamily member 10b): ExTRI2; PMID 25293521
- ABCC3 (ATP binding cassette subfamily C member 3): ExTRI2 (0 up, 2 down); PMID 17204174
- CASP9 (caspase 9): ExTRI2 (3 up, 15 down); PMID 12506111, 19877056, 17437405, 19153467, 12620238, 17562856, 27865841, 28327595 and 16 more
- BCL2 (BCL2 apoptosis regulator): ExTRI2 (2 up, 4 down); PMID 18475287, 29731840, 26889092, 30485521
- IL1B (interleukin 1 beta): ExTRI2 (0 up, 3 down); PMID 26378893, 31438981, 27735938, 24882010
- SCNN1D (sodium channel epithelial 1 subunit delta): ExTRI2; PMID 23589227
- CCNA2 (cyclin A2): ExTRI2 (1 up, 1 down); PMID 17012601, 29984917
- MAPK7 (mitogen-activated protein kinase 7): ExTRI2; PMID 24975362
- RHOB (ras homolog family member B): ExTRI2; PMID 12812761
- APAF1 (apoptotic peptidase activating factor 1): ExTRI2; PMID 12506111, 19333375
- CDC42 (cell division cycle 42): ExTRI2; PMID 28661476
- CASP8 (caspase 8): ExTRI2; PMID 28327595, 24336110
- CTBP1 (C-terminal binding protein 1): ExTRI2 (0 up, 2 down); PMID 22138398, 32553630
- SIVA1 (SIVA1 apoptosis inducing factor): ExTRI2; PMID 32250340, 19584092
- NFE2L2 (NFE2 like bZIP transcription factor 2): ExTRI2; PMID 31841118
- RIPK1 (receptor interacting serine/threonine kinase 1): ExTRI2; PMID 25939870
- DIABLO (diablo IAP-binding mitochondrial protein): ExTRI2 (1 up, 3 down); PMID 24552816, 15677500, 17211286, 25080938, 20119625
- NUP62 (nucleoporin 62): ExTRI2 (0 up, 4 down); PMID 30275562
- BCL2L1 (BCL2 like 1): ExTRI2 (1 up, 1 down); PMID 29731840, 26889092
- ABCC1 (ATP binding cassette subfamily C member 1 (ABCC1 blood group)): ExTRI2; PMID 17067671
- CAST (calpastatin): ExTRI2; PMID 16566922
- TP53BP2 (tumor protein p53 binding protein 2): ExTRI2; PMID 30528232
- TGM2 (transglutaminase 2): ExTRI2; PMID 16382148
- IL18 (interleukin 18): ExTRI2; PMID 31438981
- PPARG (peroxisome proliferator activated receptor gamma): ExTRI2 (0 up, 2 down); PMID 30530769, 30706710

Targets with no sign in the literature, given a positive sign by the database's default rules (26):
- GSK3B (glycogen synthase kinase 3 beta): ExTRI2; PMID 24802394
- SCARA3 (scavenger receptor class A member 3): ExTRI2; PMID 22683311
- CCS (copper chaperone for superoxide dismutase): ExTRI2; PMID 20154138
- CDK6 (cyclin dependent kinase 6): ExTRI2; PMID 22429965
- CDK4 (cyclin dependent kinase 4): ExTRI2; PMID 22429965
- TGFB1 (transforming growth factor beta 1): ExTRI2; PMID 20170972
- SOX2 (SRY-box transcription factor 2): ExTRI2; PMID 29556337
- HIF1A (hypoxia inducible factor 1 subunit alpha): ExTRI2; PMID 28666324, 30667321
- RAF1 (Raf-1 proto-oncogene, serine/threonine kinase): ExTRI2; PMID 35562367
- NOD2 (nucleotide binding oligomerization domain containing 2): ExTRI2; PMID 28404814
- PTGIR (prostaglandin I2 receptor): ExTRI2; PMID 16114876
- FAS (Fas cell surface death receptor): ExTRI2; PMID 19726736, 14665704
- CTBP2 (C-terminal binding protein 2): ExTRI2; PMID 32553630
- RAD51 (RAD51 recombinase): ExTRI2; PMID 37558683
- OGT (O-linked N-acetylglucosamine (GlcNAc) transferase): ExTRI2; PMID 32994395
- MPRIP (myosin phosphatase Rho interacting protein): ExTRI2; PMID 27308382
- TPD52 (tumor protein D52): ExTRI2; PMID 33976535
- AIFM1 (apoptosis inducing factor mitochondria associated 1): ExTRI2; PMID 22103349, 17967870
- IRF7 (interferon regulatory factor 7): ExTRI2; PMID 36394357
- RIPK2 (receptor interacting serine/threonine kinase 2): ExTRI2; PMID 30026309, 32631784, 32954645
- ARHGDIA (Rho GDP dissociation inhibitor alpha): ExTRI2; PMID 22393046
- HSP90AA1 (heat shock protein 90 alpha family class A member 1): ExTRI2; PMID 32537125
- HSPA8 (heat shock protein family A (Hsp70) member 8): ExTRI2; PMID 32537125
- MARK2 (microtubule affinity regulating kinase 2): ExTRI2; PMID 26231038
- HSPA9 (heat shock protein family A (Hsp70) member 9): ExTRI2; PMID 32537125
- PGAM5 (PGAM family member 5, mitochondrial serine/threonine protein phosphatase): ExTRI2; PMID 27218139

Regulator: XIAP (X-linked inhibitor of apoptosis)
